Subunit: SNRPA1
Organism: Homo sapiens

Complexes listed under this subunit:
1. SNRPB2 x2, SNRPA1 x2 [PDB; PDB:1a9n]
2. SRm160/300 complex: SNRNP70, SNRPA1, TRA2B, SRRM1, SRRM2 [CORUM, Compleat; PMID 10339552]
3. HT_DM_Cluster30: XPNPEP2, SNRNP70, SNRPC, SNRPA1, SUB1, SNRPF, PITRM1, NKAPL, NKAP, XPNPEP1, NAGK, SRRM2 [Compleat; PMID 22036573]